2,4-Dichlorophenoxyacetic Acid
Caenorhabditis elegans, Comparative Toxicogenomics Database, MeSH D015084

2,4-Dichlorophenoxyacetic Acid results in increased expression of mRNA:
- cep-1, gpx-6, mtl-2, sod-3 (PMID 23081760)

2,4-Dichlorophenoxyacetic Acid results in decreased expression of mRNA:
- gst-4 (PMID 23081760)
